Serine/threonine-protein kinase 6 (gene AURKA, UniProt O14965, HMDBP01317, locus 20q13); also called ARK-1, Aurora kinase A, Aurora-related kinase 1, Aurora/IPL1-related kinase 1, Breast tumor-amplified kinase, Serine/threonine-protein kinase 15, Serine/threonine-protein kinase aurora-A, hARK1

Organism: Homo sapiens
Type: enzyme
EC: 2.7.11.1
Location: Cytoplasm; Cytoplasm; cytoskeleton; cytoskeleton; centrosome; spindle pole
General function: Involved in protein kinase activity
Specific function: Contributes to the regulation of cell cycle progression. Required for normal mitosis. Associates with the centrosome and the spindle microtubules during mitosis and functions in centrosome maturation, spindle assembly, maintenance of spindle bipolarity, centrosome separation and mitotic checkpoint control. Phosphorylates numerous target proteins, including ARHGEF2, BRCA1, KIF2A, NDEL1, PARD3, PLK1 and BORA. Regulates KIF2A tubulin depolymerase activity. Required for normal axon formation. Plays a role in microtubule remodeling during neurite extension. Important for microtubule formation and/or stabilization
Domains: Pkinase (PF00069)

Associated metabolites:
Adenosine triphosphate; ADP

Gene Ontology:
Function: adenyl ribonucleotide binding; protein serine/threonine kinase activity; protein kinase activity; atp binding; binding; adenyl nucleotide binding; purine nucleoside binding; nucleoside binding; kinase activity; transferase activity, transferring phosphorus-containing groups; transferase activity; catalytic activity
Process: cellular metabolic process; phosphorus metabolic process; phosphate metabolic process; phosphorylation; metabolic process; protein amino acid phosphorylation

References:
PMID 15489334, PMID 18691976, PMID 19369195, PMID 17525332, PMID 11780052, PMID 19007248, PMID 17344846, PMID 12467573, PMID 9153231, PMID 9514916, PMID 9771714, PMID 10851084, PMID 11790771, PMID 14603251, PMID 14990569, PMID 15966895, PMID 16890155, PMID 18056443, PMID 17488622, PMID 18615013, PMID 19812038, PMID 19351716, PMID 19668197, PMID 19357306, PMID 12237287, PMID 14580337, PMID 16337122, PMID 17125279, PMID 18662907, PMID 19801554, PMID 19140666, PMID 19402633, PMID 15867347, PMID 16011022, PMID 16762494